cinnamaldehyde
Canis lupus familiaris, Comparative Toxicogenomics Database, MeSH C012843

Effects on cell and tissue processes:
- cinnamaldehyde results in increased cell death, in Liver, Hepatocytes (PMID 25660481)
- cinnamaldehyde affects cell growth, in Bone Marrow, Mesoderm, Enterocytes, Cells, Cultured (PMID 25976427)
- cinnamaldehyde affects cell growth, in Bone Marrow, Mesoderm, Stem Cells, Cells, Cultured (PMID 25976427)
- cinnamaldehyde results in decreased cell population proliferation, in Kidney Tubules, Proximal, Cells, Cultured (PMID 25458622)
